Disabled homolog 2 (gene DAB2, UniProt O88797, HMDBP14528); also called Adaptor molecule disabled-2, C9, Differentially expressed in ovarian carcinoma 2, Mitogen-responsive phosphoprotein, DOC-2

Organism: Rattus norvegicus
Specific function: Adapter protein that functions as clathrin-associated sorting protein (CLASP) required for clathrin-mediated endocytosis of selected cargo proteins. Can bind and assemble clathrin, and binds simultaneously to phosphatidylinositol 4,5-bisphosphate (PtdIns(4,5)P2) and cargos containing non-phosphorylated NPXY internalization motifs, such as the LDL receptor, to recruit them to clathrin-coated pits. Can function in clathrin-mediated endocytosis independently of the AP-2 complex. Involved in endocytosis of integrin beta-1; this function seems to redundant with the AP-2 complex and seems to require DAB2 binding to endocytosis accessory EH domain-containing proteins such as EPS15, EPS15L1 and ITSN1. Involved in endocytosis of cystic fibrosis transmembrane conductance regulator/CFTR. Involved in endocytosis of megalin/LRP2 lipoprotein receptor during embryonal development. Required for recycling of the TGF-beta receptor. Involved in CFTR trafficking to the late endosome. Involved in several receptor-mediated signaling pathways. Involved in TGF-beta receptor signaling and facilitates phosphorylation of the signal transducer SMAD2. Mediates TFG-beta-stimulated JNK activation. May inhibit the canoniocal Wnt/beta-catenin signaling pathway by stabilizing the beta-catenin destruction complex through a competing association with axin preventing its dephosphorylation through protein phosphatase 1 (PP1). Sequesters LRP6 towards clathrin-mediated endocytosis, leading to inhibition of Wnt/beta-catenin signaling. May activate non-canonical Wnt signaling. In cell surface growth factor/Ras signaling pathways proposed to inhibit ERK activation by interrupting the binding of GRB2 to SOS1 and to inhibit SRC by preventing its activating phosphorylation at 'Tyr-419'. Proposed to be involved in modulation of androgen receptor (AR) signaling mediated by SRC activation; seems to compete with AR for interaction with SRC. Plays a role in the CSF-1 signal transduction pathway. Plays a role in cellular differentiation. Involved in cell positioning and formation of visceral endoderm (VE) during embryogenesis and proposed to be required in the VE to respond to Nodal signaling coming from the epiblast. Required for the epithelial to mesenchymal transition, a process necessary for proper embryonic development. May be involved in myeloid cell differentiation and can induce macrophage adhesion and spreading. May act as a tumor suppressor.
Domains: PID (PF00640)

Associated metabolites:
TGF-beta

Pathways:
Endocytosis (map04144)

Gene Ontology:
Biological process: apoptotic process; in utero embryonic development; negative regulation of cell growth; cellular response to transforming growth factor beta stimulus; negative regulation of apoptotic process; positive regulation of receptor internalization; response to steroid hormone stimulus; excretion; protein transport; negative regulation of neuron projection development; negative regulation of ERK1 and ERK2 cascade; receptor-mediated endocytosis; positive regulation of cell migration; endoderm development; activation of JUN kinase activity; positive regulation of cell adhesion; cellular response to epidermal growth factor stimulus; myeloid cell differentiation; positive regulation of receptor recycling; Wnt receptor signaling pathway; pinocytosis; negative regulation of epithelial cell proliferation; negative regulation of canonical Wnt receptor signaling pathway; positive regulation of substrate adhesion-dependent cell spreading; negative regulation of protein localization to plasma membrane; positive regulation of transcription elongation from RNA polymerase II promoter; positive regulation of epithelial to mesenchymal transition; positive regulation of integrin-mediated signaling pathway; positive regulation of endocytosis; positive regulation of pathway-restricted SMAD protein phosphorylation; response to salt; negative regulation of extrinsic apoptotic signaling pathway; positive regulation of aldosterone biosynthetic process; positive regulation of aldosterone secretion; cell morphogenesis involved in differentiation; clathrin coat assembly; hematopoietic stem cell proliferation; positive regulation of clathrin-dependent endocytosis; regulation of Rho-dependent protein serine/threonine kinase activity
Cellular component: cytoplasm; plasma membrane; nucleus; perinuclear region of cytoplasm; apical plasma membrane; clathrin coat of coated pit; clathrin-coated vesicle membrane
Molecular function: phosphatidylinositol binding; phosphatidylinositol-4,5-bisphosphate binding; low-density lipoprotein particle receptor binding; integrin binding; clathrin binding; clathrin adaptor activity; AP-2 adaptor complex binding; cargo receptor activity

References:
PMID 15489334, PMID 22673903, PMID 9681506, PMID 11812785, PMID 12473651, PMID 21097498, PMID 19665975